TF Binding: TF co-factor binding;TF Gene Candidate;TF PPI;Transactivation
Organism: Homo sapiens
Source: Lambert2018, tfcat annot

Members (10):
- DCP1A, HNRNPU, MAML3, MYCBP, NCOA6, NOTCH1, NSD1, TFDP2, TLE2, WWOX